(1-pentyl-1H-indol-3-yl)(2,2,3,3-tetramethylcyclopropyl)methanone
Rattus norvegicus, Comparative Toxicogenomics Database, MeSH C586710

(1-pentyl-1H-indol-3-yl)(2,2,3,3-tetramethylcyclopropyl)methanone results in increased expression of protein:
- Dapk1 (PMID 35606921)

Interactions in context:
- (1-pentyl-1H-indol-3-yl)(2,2,3,3-tetramethylcyclopropyl)methanone results in increased expression of and results in increased secretion of TNNT2 protein (PMID 35606921)

Effects on cell and tissue processes:
- (1-pentyl-1H-indol-3-yl)(2,2,3,3-tetramethylcyclopropyl)methanone results in increased apoptotic process, in Myoblasts, Cardiac, Cell Line (PMID 35606921)
- (1-pentyl-1H-indol-3-yl)(2,2,3,3-tetramethylcyclopropyl)methanone results in increased autophagy, in Myoblasts, Cardiac, Cell Line (PMID 35606921)
- (1-pentyl-1H-indol-3-yl)(2,2,3,3-tetramethylcyclopropyl)methanone affects cellular calcium ion homeostasis, in Myoblasts, Cardiac, Cell Line (PMID 35606921)
- [(1-pentyl-1H-indol-3-yl)(2,2,3,3-tetramethylcyclopropyl)methanone affects cellular calcium ion homeostasis] which results in increased abundance of Calcium, in Myoblasts, Cardiac, Cell Line (PMID 35606921)
- (1-pentyl-1H-indol-3-yl)(2,2,3,3-tetramethylcyclopropyl)methanone results in decreased cellular metabolic process, in Myoblasts, Cardiac, Cell Line (PMID 35606921)
- (1-pentyl-1H-indol-3-yl)(2,2,3,3-tetramethylcyclopropyl)methanone results in increased necrotic cell death, in Myoblasts, Cardiac, Cell Line (PMID 35606921)
- DAPK1 protein affects the reaction [(1-pentyl-1H-indol-3-yl)(2,2,3,3-tetramethylcyclopropyl)methanone results in increased necrotic cell death], in Myoblasts, Cardiac, Cell Line (PMID 35606921)
- (1-pentyl-1H-indol-3-yl)(2,2,3,3-tetramethylcyclopropyl)methanone affects reactive oxygen species metabolic process, in Myoblasts, Cardiac, Cell Line (PMID 35606921)
- [(1-pentyl-1H-indol-3-yl)(2,2,3,3-tetramethylcyclopropyl)methanone affects reactive oxygen species metabolic process] which results in increased abundance of Reactive Oxygen Species, in Myoblasts, Cardiac, Cell Line (PMID 35606921)
